MNXR187519: reaction in the MetaNetX namespace

Reaction: D-alanine (MNXM1105731) + CPD-17926 (MNXM744173) = CPD-17927 (MNXM744244) + H2O (WATER)
Not balanced or not checked.
Compounds:
- D-alanine (MNXM1105731; chebi:57416), C3H7NO2, charge 0, SMILES C[C@@H]([NH3+])C(=O)[O-]
- CPD-17926 (MNXM744173; seedM:cpd36129), C92H146N7O27P2*, charge -4, SMILES [*]O[C@H]1[C@H](O)[C@@H](NC(C)=O)[C@H](O[C@H]2[C@H](O[C@H](C)C(=O)N[C@@H](C)C(=O)N[C@H](CCC(=O)N[C@@H](CCC[C@@H]([NH3+])C(=O)[O-])C(=O)N[C@H](C)C(=O)[O-])C(=O)[O-])[C@@H](NC(C)=O)[C@@H](OP(=O)([O-])OP(=O)([O-])OC/C=C(/C)CC/C=C(/C)CC/C=C(/C)CC/C=C(/C)CC/C=C(/C)CC/C=C(/C)CC/C=C(/C)CC/C=C(/C)CC/C=C(\C)CC/C=C(\C)CCC=C(C)C)O[C@@H]2CO)O[C@@H]1CO
- CPD-17927 (MNXM744244; seedM:cpd36499), C95H151N8O28P2*, charge -4, SMILES [*]O[C@H]1[C@H](O)[C@@H](NC(C)=O)[C@H](O[C@H]2[C@H](O[C@H](C)C(=O)N[C@@H](C)C(=O)N[C@H](CCC(=O)N[C@@H](CCC[C@@H]([NH3+])C(=O)[O-])C(=O)N[C@H](C)C(=O)N[C@H](C)C(=O)[O-])C(=O)[O-])[C@@H](NC(C)=O)[C@@H](OP(=O)([O-])OP(=O)([O-])OC/C=C(/C)CC/C=C(/C)CC/C=C(/C)CC/C=C(/C)CC/C=C(/C)CC/C=C(/C)CC/C=C(/C)CC/C=C(/C)CC/C=C(\C)CC/C=C(\C)CCC=C(C)C)O[C@@H]2CO)O[C@@H]1CO
- H2O (WATER; mnx:WATER), H2O, charge 0, SMILES [H]O[H]

The same reaction in each source database:
- ModelSEED rxn47569: H2O + CPD-17927 = D-Alanine + CPD-17926
